Reaction: 2-oxoglutarate (MNXM1368744) + (2R,3S,4S)-3,4-leucopelargonidin (MNXM2221) + O2 (MNXM735438) = Pelargonidin (MNXM1369124) + CO2 (MNXM13) + H(+) (MNXM1) + succinate (MNXM25) + 2 H2O (WATER)
Mass and charge balanced.
Compounds:
- 2-oxoglutarate (MNXM1368744; chebi:16810), C5H4O5, charge -2, SMILES O=C([O-])CCC(=O)C(=O)[O-]
- (2R,3S,4S)-3,4-leucopelargonidin (MNXM2221; chebi:17343), C15H14O6, charge 0, SMILES OC1=CC=C([C@H]2OC3=C(C(O)=CC(O)=C3)[C@H](O)[C@@H]2O)C=C1
- O2 (MNXM735438; chebi:15379), O2, charge 0, SMILES O=O
- Pelargonidin (MNXM1369124; seedM:cpd03501), C15H9O5, charge -1, SMILES O=C1C=C([O-])C2=CC(=O)C(C3=CC=C(O)C=C3)OC2=C1
- CO2 (MNXM13; chebi:16526), CO2, charge 0, SMILES O=C=O
- H(+) (MNXM1; mnx:PROTON), H, charge 1, SMILES [H+]
- succinate (MNXM25; chebi:30031), C4H4O4, charge -2, SMILES O=C([O-])CCC(=O)[O-]
- H2O (WATER; mnx:WATER), H2O, charge 0, SMILES [H]O[H]

The same reaction in each source database:
- ModelSEED: O2 + 2-Oxoglutarate + cis-3,4-Leucopelargonidin = 2 H2O + CO2 + Succinate + Pelargonidin

Names: leucocyanidin,2-oxoglutarate:oxygen oxidoreductase; R04276
EC numbers: 1.14.11.-; 1.14.11.19 (Transferred entry: 1.14.20.4)
Source identifiers: ModelSEED rxn02979
MetaNetX MNXR197914
